EC 3.2.1.132: chitosanase (BRENDA) (part 4 of 7)
Reaction: Endohydrolysis of beta-(1->4)-linkages between D-glucosamine residues in a partly acetylated chitosan

Sui, S.; Zhang, K.; Zheng, L. Purification and properties of two chitosanases from Penicillium sp ZD-Z1 (2006), Polym. Prepr., 47, 346-347.
Organisms: Penicillium sp., Penicillium sp. ZD-Z1
Protein: isoform ChA [Penicillium sp., Penicillium sp. ZD-Z1]
Substrates and products: chitosan + H2O -> chitosan oligosaccharides [Penicillium sp., Penicillium sp. ZD-Z1]; no substrate: carboxymethyl chitosan [Penicillium sp., Penicillium sp. ZD-Z1]
Subunits: x * 43000, SDS-PAGE [Penicillium sp.]
Molecular weight: 43000 Da (x * 43000, SDS-PAGE) [Penicillium sp.]
pI: 5.1 (isoelectric focusing) [Penicillium sp.]
Names used: ChA [Penicillium sp.]

Hsiao, Y.; Lin, Y.; Su, C.; Chiang, B. High degree polymerized chitooligosaccharides synthesis by chitosanase in the bulk aqueous system and reversed micellar microreactors (2008), Process Biochem., 43, 76-82.
Organisms: Bacillus cereus, Bacillus cereus NTU-FC-4
Substrates and products: enzyme is able to catalyze the synthesis of small amounts of chitooctaose from a mixture of chitobiose to chitoheptaose oligomers, possible through transglycosylation. Pentamer and hexamer oligosaccharides are the main glycosyl acceptors [Bacillus cereus, Bacillus cereus NTU-FC-4]
Application: synthesis (enzyme is able to catalyze the synthesis of small amounts of chitooctaose from a mixture of chitobiose to chitoheptaose oligomers, possible through transglycosylation. Carrying out this process in reversed micellar microreactors formed by sodium bis-2(ethylhexyl) sulfosuccinate in isooctane significantly increases formation of high degree polymerized chitooligosaccharides. Pentamer and hexamer oligosaccharides are the main glycosyl acceptors) [Bacillus cereus]

Wang, S.L.; Chen, S.J.; Wang, C.L. Purification and characterization of chitinases and chitosanases from a new species strain Pseudomonas sp. TKU015 using shrimp shells as a substrate (2008), Carbohydr. Res., 343, 1171-1179.
Organisms: Pseudomonas sp., Pseudomonas sp. TKU015
Substrates and products: chitosan + H2O -> ? (activity toward 94% deacetylated soluble chitosan, 85% deacetylated soluble chitosan, and 73% deacetylated soluble chitosan) [Pseudomonas sp., Pseudomonas sp. TKU015]; no activity toward 82% deacetylated soluble chitosan, 73% deacetylated soluble chitosan, colloidal chitin, carboxymethyl cellulose, and xylan [Pseudomonas sp., Pseudomonas sp. TKU015]
Metals and ions: Ca2+ (5 mM activates by 11% at 25°C for 30 min) [Pseudomonas sp.]; 5 mM of Mg2+, Ba2+ have no effect on activity [Pseudomonas sp.]
Activators (+): Triton X-100 (2% nonionic surfactant of Triton X-100 activates by 51% at 25°C for 30 min) [Pseudomonas sp.]; Tween 20 (2% nonionic surfactant of Tween 20 activates by 38% at 25°C for 30 min) [Pseudomonas sp.]; Tween 40 (2% nonionic surfactant of Tween 40 activates by 6% at 25°C for 30 min) [Pseudomonas sp.]
Inhibitors (-): Cu2+ (5 mM completely inhibits at 25°C for 30 min) [Pseudomonas sp.]; EDTA (10 mM inhibits by 86% at 25°C for 30 min) [Pseudomonas sp.]; Fe2+ (5 mM inhibits by 67% at 25°C for 30 min) [Pseudomonas sp.]; Mn2+ (5 mM completely inhibits at 25°C for 30 min) [Pseudomonas sp.]; PMSF (5 mM completely inhibits at 25°C for 30 min) [Pseudomonas sp.]; SDS (2 mM of the anionic surfactant SDS completely inhibits at 25°C for 30 min) [Pseudomonas sp.]; Triton X-100 (0.5% nonionic surfactant of Triton X-100 inhibits by 56% at 25°C for 30 min) [Pseudomonas sp.]; Tween 20 (0.5% nonionic surfactant of Tween 20 inhibits by 16% at 25°C for 30 min) [Pseudomonas sp.]; Tween 40 (0.5% nonionic surfactant of Tween 40 inhibits by 29% at 25°C for 30 min) [Pseudomonas sp.]; Zn2+ (5 mM inhibits by 21% at 25°C for 30 min) [Pseudomonas sp.]
Specific activity: 9.3 µmol/min/mg (culture supernatant) [Pseudomonas sp.]; 59.1 µmol/min/mg (6.4fold purified enzyme) [Pseudomonas sp.]
Subunits: x * 30000, SDSPAGE [Pseudomonas sp.]
Molecular weight: 30000 Da (x * 30000, SDSPAGE) [Pseudomonas sp.]
pH optimum: 4 [Pseudomonas sp.]
Temperature optimum: 50 °C [Pseudomonas sp.]
pH stability: 3-9 [Pseudomonas sp.]
Thermal stability: 25-40 °C (maintains its initial activity, has almost half of its activity at 50°C but is completely inactivated at 70°C) [Pseudomonas sp.]
Purification: by gel filtration, to homogeneity, 6.4fold [Pseudomonas sp.]
Names used: Chs1 [Pseudomonas sp.]

Ando, A.; Saito, A.; Arai, S.; Usuda, S.; Furuno, M.; Kaneko, N.; Shida, O.; Nagata, Y. Molecular characterization of a novel family-46 chitosanase from Pseudomonas sp. A-01 (2008), Biosci. Biotechnol. Biochem., 72, 2074-2081.
Organisms: Pseudomonas sp. A-01
Protein: Q8KZM5
Substrates and products: colloidal chitosan + H2O -> ? (100% deacetylated chitin); glycol chitosan + H2O -> ? (activity is ca. 4fold higher than toward chitosan); N-acetylated chitosan + H2O -> ? (activity is ca. 3fold less than toward chitosan)
Inhibitors (-): Cd2+ (1 mM inhibits by 36%, with colloidal chitosan as substrate); Co2+ (1 mM inhibits by 86%, with colloidal chitosan as substrate); Cs+ (1 mM inhibits by 22%, with colloidal chitosan as substrate); Cu2+ (1 mM completely inhibits, with colloidal chitosan as substrate); Hg2+ (1 mM completely inhibits, with colloidal chitosan as substrate); Mn2+ (1 mM inhibits by 30%, with colloidal chitosan as substrate); 1 mM Mg2+, Ca2+, Fe3+, Zn2+, Ba2+ and Pb2+ have little or no effect on activity; Ni2+ (1 mM inhibits by 84%, with colloidal chitosan as substrate)
Specific activity: 0.06 µmol/min/mg (culture supernatant); 3.9 µmol/min/mg (65fold purified enzyme)
Variants: D41N (hydrolyzing activity against 100% deacetylated chitin is severely affected); E23Q (hydrolyzing activity against 100% deacetylated chitin is severely affected)
Molecular weight: 25590 Da (sequence analysis); 28000 Da (purified protein)
pH optimum: 5
pH stability: 5-8 (purified enzyme)
Cloning: wild-type and mutants overexpressed in Brevibacillus choshinensis HDP31-M3 carrying the cto1 gene on expression plasmid vector pNCMO2
Purification: by two consecutive anion exchange chromatography steps and subsequent reverse-phase column chromatography, to homogeneity, 65fold with a yield of 1.7%
Names used: chitosanase 1; Cto1

Wang, S.L.; Peng, J.H.; Liang, T.W.; Liu, K.C. Purification and characterization of a chitosanase from Serratia marcescens TKU011 (2008), Carbohydr. Res., 343, 1316-1323.
Organisms: Serratia marcescens, Serratia marcescens TKU011
Substrates and products: chitosan + H2O -> ? (activity decreases with the degree of deacetylation of chitosan. The enzyme hydrolyzes chitosan with 60-95% degree of deacetylation) [Serratia marcescens, Serratia marcescens TKU011]; no activity against colloidal chitin, chitin (a-type) and chitin (b-type). The enzyme has antioxidant activity [Serratia marcescens, Serratia marcescens TKU011]; shrimp-shell powder + H2O -> ? (sole carbon/nitrogen source) [Serratia marcescens, Serratia marcescens TKU011]
Activators (+): chitosanase is activated after keeping at 4°C for 10 days, in the presence of 25% (v/v) toluene, acetonitrile, and butanol [Serratia marcescens]
Inhibitors (-): Cu2+ (5 mM inhibits by 92% at 37°C for 30 min) [Serratia marcescens]; EDTA (5 mM completely inhibits at 37°C for 30 min) [Serratia marcescens]; Fe2+ (5 mM completely inhibits at 37°C for 30 min) [Serratia marcescens]; Mn2+ (5 mM completely inhibits at 37°C for 30 min) [Serratia marcescens]; 5 mM Ba2+, Mg2+ and Ca2+ have little effect on activity at 37°C for 30 min. After keeping at 25°C for 10 days, the chitosanase is inactivated in the presence of 25% (v/v) ethanol and ethyl ether [Serratia marcescens]; PMSF (5 mM inhibits by 73% at 37°C for 30 min) [Serratia marcescens]; Zn2+ (5 mM inhibits by 49% at 37°C for 30 min) [Serratia marcescens]
Specific activity: 0.002 µmol/min/mg (culture supernatant) [Serratia marcescens]; 7 µmol/min/mg (50fold purified enzyme) [Serratia marcescens]
Subunits: monomer (1 * 21000, SDS-PAGE) [Serratia marcescens]
Molecular weight: 18000 Da (gel filtration) [Serratia marcescens]; 18780 Da (sequence analysis) [Serratia marcescens]; 21000 Da (1 * 21000, SDS-PAGE) [Serratia marcescens]
pH optimum: 5 [Serratia marcescens]
Temperature optimum: 60 °C [Serratia marcescens]
pI: 7.11 (sequence analysis) [Serratia marcescens]
pH stability: 4-8 [Serratia marcescens]
Thermal stability: 25-50 °C (maintains more than 90% of its initial activity between 25 and 50°C, but is rapidly inactivated retaining only 60% of its initial activity at 60°C, and is completely inactivated at greater than 70°C) [Serratia marcescens]
Storage: 25°C, the chitosanase is inactivated in the presence of 25% (v/v) ethanol and ethyl ether, 10 days [Serratia marcescens]
Purification: by a combination of ion-exchange and gel-filtration, 50fold with an overall activity yield of 24% [Serratia marcescens]
Application: food industry (usage of strain TKU011 on the microbial reclamation of food processing wastes such as shrimp shell wastes for the production of chitosanase) [Serratia marcescens]

Wang, J.; Zhou, W.; Yuan, H.; Wang, Y. Characterization of a novel fungal chitosanase Csn2 from Gongronella sp. JG (2008), Carbohydr. Res., 343, 2583-2588.
Organisms: Gongronella sp., Gongronella sp. JG-2005
Protein: csn2 (B0LV85) [Gongronella sp., Gongronella sp. JG-2005]
Substrates and products: colloidal chitosan + H2O -> chitobiose + chitotriose + chitotetraose (85% deacetylated, Csn2 displays stronger hydrolysis capability against colloidal chitosan than soluble chitosan) [Gongronella sp., Gongronella sp. JG-2005]; glycol chitosan + H2O -> ? (weak activity against glycol chitosan, Csn2 displays 4% of the activity for colloidal chitosan) [Gongronella sp., Gongronella sp. JG-2005]; does not hydrolyze colloidal chitin and carboxylmethyl cellulose [Gongronella sp., Gongronella sp. JG-2005]; soluble chitosan + H2O -> ? (85% deacetylated, Csn2 displays 14% of the activity for colloidal chitosan) [Gongronella sp., Gongronella sp. JG-2005]
Metals and ions: Ca2+ (activates) [Gongronella sp.]; Cu2+ (stimulates Csn2 at 1 mM) [Gongronella sp.]; Mn2+ (activates) [Gongronella sp.]; Sr2+ (activates) [Gongronella sp.]
Inhibitors (-): Cu2+ (inhibits Csn2 activity at 10 mM) [Gongronella sp.]; EDTA [Gongronella sp.]
Subunits: monomer (1 * 28000, SDS-PAGE) [Gongronella sp.]
Molecular weight: 28000 Da (gel filtration) [Gongronella sp.]
pH optimum: 5.6 [Gongronella sp.]
pH range: 4.2-5.8 [Gongronella sp.]
Temperature optimum: 55-60 °C (optimal reaction temperature is between 55°C and 60°C) [Gongronella sp.]
Thermal stability: 50-55 °C (half-lives of Csn2 at 50°C and 55°C are 30 min and 11 min, respectively) [Gongronella sp.]
Cloning: genomic sequence of Csn2 cloned from the DNA library by PCR [Gongronella sp.]
Purification: by gel filtration [Gongronella sp.]
Names used: Csn2 [Gongronella sp.]; GH-75 chitosanase [Gongronella sp.]

Li, S.; Chen, L.; Wang, C.; Xia, W. Expression, purification and characterization of endo-type chitosanase of Aspergillus sp. CJ22-326 from Escherichia coli (2008), Carbohydr. Res., 343, 3001-3004.
Organisms: Aspergillus sp. CJ22-326
Cloning: expressed in Escherichia coli
Names used: endo-chitosanase

Liu, Y.L.; Jiang, S.; Ke, Z.M.; Wu, H.S.; Chi, C.W.; Guo, Z.Y. Recombinant expression of a chitosanase and its application in chitosan oligosaccharide production (2009), Carbohydr. Res., 344, 815-819.
Organisms: Bacillus sp. (in: Bacteria)
Substrates and products: chitosan + H2O -> chitosan oligosaccharides (1 g of enzyme can hydrolyze about 100 kg of chitosan)
Specific activity: between 270-290 U/mg, recombinant chitosanase
Thermal stability: 40-50 °C (its half-life is only several min at 60°C. At lower temperatures, the enzyme is quite stable, its half-life is extended to several hours at 50 and 40°C. No detectable activity loss at room temperature for several days)
Cloning: amplified DNA fragment ligated into a pGEM T-easy vector, subsequently subcloned from the T-vector into a pET vector, expressed as 6 x His tag fused at its N-terminal in the Escherichia coli strain BL21(DE3) as a soluble and active form
Purification: to homogeneity by immobilized metal-ion affinity chromatography
Application: industry (a cheap chitosanase for large-scale chitosan oligosaccharide production in industry)

Wang, S.L.; Wu, P.C.; Liang, T.W. Utilization of squid pen for the efficient production of chitosanase and antioxidants through prolonged autoclave treatment (2009), Carbohydr. Res., 344, 979-984.
Organisms: Bacillus sp. (in: Bacteria), Bacillus sp. (in: Bacteria) TKU004
Substrates and products: chitin (beta-type) + H2O -> ? (2% relative activity) [Bacillus sp. (in: Bacteria), Bacillus sp. (in: Bacteria) TKU004]; colloidal chitin + H2O -> ? (6% relative activity) [Bacillus sp. (in: Bacteria), Bacillus sp. (in: Bacteria) TKU004]; chitosanase has antioxidant activity. Squid pen powder is a carbon/nitrogen source for chitosanase production. Autoclave treatment of squid pen powder for 45 min remarkably promotes enzyme productivity, production of chitosanase is highest when 3% squid pen powder is used. No acitivity with chitosan (80% degree of deacetylation), chitosan (73% degree of deacetylation), chitosan (60% degree of deacetylation) and chitin (alpha-type) [Bacillus sp. (in: Bacteria), Bacillus sp. (in: Bacteria) TKU004]; soluble chitosan + H2O -> ? (activity decreases with the degree of deacetylation of chitosan. The enzyme hydrolyzes chitosan with 82-100% degree of deacetylation.) [Bacillus sp. (in: Bacteria), Bacillus sp. (in: Bacteria) TKU004]
Inhibitors (-): Ba2+ (5 mM inhibits by 15%, in 50 mM phosphate buffer, pH 7, for 30 min at 37°C) [Bacillus sp. (in: Bacteria)]; Ca2+ (5 mM inhibits by 10%, in 50 mM phosphate buffer, pH 7, for 30 min at 37°C) [Bacillus sp. (in: Bacteria)]; Cu2+ (5 mM inhibits by 41%, in 50 mM phosphate buffer, pH 7, for 30 min at 37°C) [Bacillus sp. (in: Bacteria)]; EDTA (5 mM inhibits by 10%, in 50 mM phosphate buffer, pH 7, for 30 min at 37°C) [Bacillus sp. (in: Bacteria)]; Fe2+ (5 mM inhibits by 77%, in 50 mM phosphate buffer, pH 7, for 30 min at 37°C) [Bacillus sp. (in: Bacteria)]; Mg2+ (5 mM inhibits by 14%, in 50 mM phosphate buffer, pH 7, for 30 min at 37°C) [Bacillus sp. (in: Bacteria)]; Mn2+ (5 mM inhibits by 17%, in 50 mM phosphate buffer, pH 7, for 30 min at 37°C) [Bacillus sp. (in: Bacteria)]; in the presence of 2% Tween 20, Tween 40, Triton X-100 (non-ionic surfactant), and 2 mM SDS (anionic surfactant), the enzyme retains almost original activity [Bacillus sp. (in: Bacteria)]; Zn2+ (5 mM inhibits by 18%, in 50 mM phosphate buffer, pH 7, for 30 min at 37°C) [Bacillus sp. (in: Bacteria)]
Specific activity: 0.005316 µmol/min/mg (culture supernatant) [Bacillus sp. (in: Bacteria)]; 2.8 µmol/min/mg (527fold purified enzyme) [Bacillus sp. (in: Bacteria)]
Subunits: monomer (1 * 29000, SDSPAGE) [Bacillus sp. (in: Bacteria)]
Molecular weight: 25000 Da (gel filtration) [Bacillus sp. (in: Bacteria)]; 29000 Da (1 * 29000, SDSPAGE) [Bacillus sp. (in: Bacteria)]; 31480 Da (sequence analysis) [Bacillus sp. (in: Bacteria)]
pH optimum: 7 [Bacillus sp. (in: Bacteria)]
Temperature range: 30-50 °C [Bacillus sp. (in: Bacteria)]
pH stability: 4-7 [Bacillus sp. (in: Bacteria)]
Thermal stability: 25-40 °C (maintains its initial activity from 25 to 40°C but is completely inactivated at 80°C) [Bacillus sp. (in: Bacteria)]
Purification: by gel filtration, about 527fold with overall activity yield of 20%, to homogeneity [Bacillus sp. (in: Bacteria)]
Application: food industry (has potential in the production of functional foods) [Bacillus sp. (in: Bacteria)]

Liu, H.; Bao, X. Overexpression of the chitosanase gene in Fusarium solani via Agrobacterium tumefaciens-mediated transformation (2009), Curr. Microbiol., 58, 279-282.
Organisms: Fusarium solani
Protein: A9QUB2
Substrates and products: chitosan + H2O -> chitosan-oligosaccharides (85% deacetylated chitin, transformants show a significant increase in chitosanase production by 2.1fold than control)
Cloning: csn gene under control of the Aspergillus nidulans gpdA promoter and Aspergillus nidulans trpC terminator, introduced back into the Fusarium solani genome by Agrobacterium tumefaciens-mediated transformation, and usage of the herbicide-resistance gene bar from Streptomyces hygroscopicus as selection marker. Construction of a vector based on pCAMBIA 1300, overexpression in Fusarium solani 0114
Application: industry (application of chitosanase-overexpression strains)

Lacombe-Harvey, M.E.; Fukamizo, T.; Gagnon, J.; Ghinet, M.G.; Dennhart, N.; Letzel, T.; Brzezinski, R. Accessory active site residues of Streptomyces sp. N174 chitosanase: variations on a common theme in the lysozyme superfamily (2009), FEBS J., 276, 857-869.
Organisms: Streptomyces sp. N174
Protein: csn (P33665)
Substrates and products: chitosan + H2O -> chitosan-oligosaccharides (catalyzes the hydrolysis of beta-1,4-glycosidic links)
Inhibitors (-): extent of growth inhibition is dependent on chitosan concentration, average molecular mass, the pH of the medium and salt composition. Growth inhibition can be suppressed by the expression of CsnN174 in Escherichia coli JM109
kcat: 0.0167 s-1 for chitosan (mutant D40G/T45D, assayed as the amount of D-glucosamine released from chitosan); 0.024 s-1 for chitosan (mutant E36A/D40G, assayed as the amount of D-glucosamine released from chitosan); 0.0368 s-1 for chitosan (mutant T45E, assayed as the amount of D-glucosamine released from chitosan); 0.0683 s-1 for chitosan (mutant E36Q/D40G, assayed as the amount of D-glucosamine released from chitosan); 0.44 s-1 for chitosan (mutant D40G, assayed as the amount of D-glucosamine released from chitosan); 6.827 s-1 for chitosan (mutant E36N, assayed as the amount of D-glucosamine released from chitosan); 8.34 s-1 for chitosan (mutant E36D, assayed as the amount of D-glucosamine released from chitosan); 10.48 s-1 for chitosan (mutant T45S, assayed as the amount of D-glucosamine released from chitosan); 11.47 s-1 for chitosan (mutant E36A, assayed as the amount of D-glucosamine released from chitosan); 11.66 s-1 for chitosan (mutant E36Q, assayed as the amount of D-glucosamine released from chitosan); 12.4 s-1 for chitosan (wild-type, assayed as the amount of D-glucosamine released from chitosan)
Specific activity: 0.01 µmol/min/mg (mutant T45H); 0.011 µmol/min/mg (mutant T45E); 0.02 µmol/min/mg (mutant D40G/T45E); 0.06 µmol/min/mg (mutant D40G/T45D); 0.07 µmol/min/mg (mutant E36A/D40G); 0.3 µmol/min/mg (mutant E36Q/D40G); 1.6 µmol/min/mg (mutant D40G); 21.9 µmol/min/mg (mutant E36N); 29.1 µmol/min/mg (mutant E36D); 29.2 µmol/min/mg (mutant E36A); 37.6 µmol/min/mg (mutant T45S); 44.7 µmol/min/mg (mutant E36Q); 52.9 µmol/min/mg (wild-type)
Variants: D40E (lower activity than mutant D40G); D40G (reaction time is 20 min. It is distinguished from wild-type by a lower activity, without changing the mechanism of hydrolysis or the mode of interaction with substrate); D40G/T45D (reaction time is 100 min. It has 0.1% of wild-type specific activity when tested on chitosan substrate); D40G/T45E (has 0.03% of wild-type specific activity when tested on chitosan substrate); D40N (lower activity than mutant D40G); E36A (reaction time is 10 min); E36A/D40G (reaction time is 100 min. Kcat is ca. 18times lower than that of the single mutant D40G. Rate of (GlcN)6 degradation is enhanced by sodium azide); E36D (reaction time is 10 min); E36N (reaction time is 10 min); E36Q (reaction time is 10 min); E36Q/D40G (reaction time is 100 min. Kcat is more than 5times lower than that of the single mutant D40G); T45E (has a very low residual activity. Activity of this mutant can not be enhanced by sodium azide); T45H (results in a complete loss of activity); T45S (reaction time is 20 min. It is quite active, keeps ca. 71% of the specific activity of the wild-type enzyme); V148T (has 10% of wild-type activity when tested on chitosan substrate)
Cloning: expression of CsnN174 in Escherichia coli JM109. T45S chitosanase mutant introduced into Streptomyces lividans
Names used: CsnN174

Saito, A.; Ooya, T.; Miyatsuchi, D.; Fuchigami, H.; Terakado, K.; Nakayama, S.Y.; Watanabe, T.; Nagata, Y.; Ando, A. Molecular characterization and antifungal activity of a family 46 chitosanase from Amycolatopsis sp. CsO-2 (2009), FEMS Microbiol. Lett., 293, 79-84.
Organisms: Amycolatopsis sp. CsO-2
Protein: Q9LBG4
Substrates and products: chitosan + H2O -> ? (exhibits antifungal activity against Rhizopus oryzae IAM6252, which is known to produce chitosan probably as a cell wall component. Glu22 acts as an active center in the CtoA protein)
Inhibitors (-): antifungal effect of CtoA against Rhizopus oryzae IAM6252 is drastically enhanced by the simultaneous addition of the family 19 chitinase ChiC from Streptomyces griseus
Variants: E22Q (abolished chitosanase activity, does not exhibit antifungal activity)
Subunits: monomer (1 * 30000, SDS-PAGE)
Molecular weight: 26490 Da (sequence analysis); 30000 Da (1 * 30000, SDS-PAGE)
Cloning: wild-type and mutant overexpressed from vector pET15b/CSO2 in Escherichia coli BL21(DE3)
Purification: to homogeneity
Names used: CtoA; family 46 chitosanase

Ngo, K.X.; Umakoshi, H.; Shimanouchi, T.; Bui, H.T.; Kuboi, R. Enhanced release of chitosanase from Streptomyces griseus through direct interaction of liposome with cell membrane under heat stress (2008), J. Biosci. Bioeng., 106, 602-605.
Organisms: Streptomyces griseus
Activators (+): direct interaction of 1-palmitoyl-2-oleoyl-sn-glycero-3-phosphocholine liposomes with membrane of Streptomyces griseus cell under heat stress at 41°C increases chitosanase production and release to 2.2times higher than that at 37°C without the 1-palmitoyl-2-oleoyl-sn-glycero-3-phosphocholine liposomes. Lipid mimicking cell membrane liposome under heat at 41°C in the presence of 1-palmitoyl-2-oleoyl-sn-glycero-3-phosphocholine liposomes is 17% of initially-entrapped chitosanase while it is only 1% in the absence of 1-palmitoyl-2-oleoyl-sn-glycero-3-phosphocholine liposomes, even under a heat stress at 41°C
Localisation: spheroplast
Temperature optimum: release of chitosanase across lipid membrane is maximized at 41°C in comparison with that at 37°C and 45°C. Interaction of the 1-palmitoyl-2-oleoyl-sn-glycero-3-phosphocholine liposomes with the cell membrane, induced by heat stress at 41°C changes the surface net hydrophobicity and surface net charge of cell membrane to favorable state for the enhanced release of chitosanase

Dennhart, N.; Fukamizo, T.; Brzezinski, R.; Lacombe-Harvey, M.E.; Letzel, T. Oligosaccharide hydrolysis by chitosanase enzymes monitored by real-time electrospray ionization-mass spectrometry (2008), J. Biotechnol., 134, 253-260.
Organisms: Streptomyces sp. N174
Substrates and products: GlcNbeta(1-4)GlcNbeta(1-4)GlcNbeta(1-4)GlcN + H2O -> GlcNbeta(1-4)GlcN + GlcNbeta(1-4)GlcNbeta(1-4)GlcN + D-glucosamine; GlcNbeta(1-4)GlcNbeta(1-4)GlcNbeta(1-4)GlcNbeta(1-4)GlcN + H2O -> GlcNbeta(1-4)GlcNbeta(1-4)GlcN + GlcNbeta(1-4)GlcN; GlcNbeta(1-4)GlcNbeta(1-4)GlcNbeta(1-4)GlcNbeta(1-4)GlcNbeta(1-4)GlcN + H2O -> GlcNbeta(1-4)GlcNbeta(1-4)GlcN + GlcNbeta(1-4)GlcN + GlcNbeta(1-4)GlcNbeta(1-4)GlcNbeta(1-4)GlcN; hexa-N-acetylchitohexaose + H2O -> ?; does not hydrolyze GlcNbeta(1-4)GlcN or GlcNbeta(1-4)GlcNbeta(1-4)GlcN
Variants: D201A (time-course is almost identical to that obtained by the wild-type); D40G (reduces activity to 2%)
Cloning: wild-type and mutants subcloned into vector pFD666 and expressed in Streptomyces lividans TK-24
Purification: by a two-step procedure involving ion exchange chromatography followed by gel filtration, to purity
Names used: endochitosanase

Yao, Y.Y.; Shrestha, K.L.; Wu, Y.J.; Tasi, H.J.; Chen, C.C.; Yang, J.M.; Ando, A.; Cheng, C.Y.; Li, Y.K. Structural simulation and protein engineering to convert an endo-chitosanase to an exo-chitosanase (2008), Protein Eng. Des. Sel., 21, 561-566.
Organisms: Niallia circulans, Niallia circulans MH-K1
Protein: csn (P33673) [Niallia circulans, Niallia circulans MH-K1]
Substrates and products: chitosan + H2O -> GlcNbeta(1-4)GlcN + GlcNbeta(1-4)GlcNbeta(1-4)GlcN + GlcNbeta(1-4)GlcNbeta(1-4)GlcNbeta(1-4)GlcN (chitosan with 85% degree of deacetylation. Inserting two surface loops, the endo-type chitosanase Csn is converted into an exo-type chitosanase. The chimeric chitosanase has 3% of wild-type activity and GlcNbeta(1-4)GlcN is the dominant product, whereas a mixture of GlcNbeta(1-4)GlcN, GlcNbeta(1-4)GlcNbeta(1-4)GlcN and GlcNbeta(1-4)GlcNbeta(1-4)GlcNbeta(1-4)GlcN is obtained with the wild-type endo-chitosanase. Chimeric Csn catalyzes the hydrolysis of chitosan with a smaller rate of viscosity decrease than the wild-type) [Niallia circulans, Niallia circulans MH-K1]
Variants: chimeric chitosanase produced by inserting two peptide loops, each containing a cysteine residue, in opposite walls of the substrate-binding cleft. The two cysteine residues form a disulfide bond crossing the protruding loop, which may alter the binding topology of the substrate and consequently convert the endo-chitosanase into an exo-type enzyme [Niallia circulans]
Cloning: chimeric chitosanase and wild-type Csn overexpressed from vector pET22b(+) in Escherichia coli strain BL21 (DE3) [Niallia circulans]
Purification: chimeric chitosanase and wild-type Csn purified nearly to homogeneity by cation-exchange chromatography [Niallia circulans]
Names used: Csn [Niallia circulans]; endo-chitosanase [Niallia circulans]

Sun, Y.; Zhang, J.; Wang, S. Purification and characterization of the chitosanase from Aeromonas sp. HG08 (2009), Afr. J. Biotechnol., 8, 2830-2834.
Organisms: Aeromonas sp., Aeromonas sp. HG08
Substrates and products: chitosan + H2O -> ? (70-100% deacetylated chitosan, the activity of AsChi increases with the degree of deacetylation of chitosan. AsChi probably hydrolyzes chitosan in an endo-type fashion) [Aeromonas sp., Aeromonas sp. HG08]; no activity with 50% deacetylated chitosan, 19% deacetylated colloidal chitin, carboxymethylcellulose sodium, and carboxymethyl chitosan [Aeromonas sp., Aeromonas sp. HG08]
Metals and ions: Mn2+ (activates 46% at 1 mM) [Aeromonas sp.]; PMSF, K+, Na+, Pb2+, Mg2+, Ba2+ and Zn2+ have no effect on enzyme activity [Aeromonas sp.]
Activators (+): 2-mercaptoethanol (activates 28% at 1 mM) [Aeromonas sp.]
Inhibitors (-): Ag+ (inhibits 60% at 1 mM) [Aeromonas sp.]; Cu2+ (inhibits 25% at 1 mM) [Aeromonas sp.]; EDTA (inhibits 18% at 1 mM) [Aeromonas sp.]; Fe3+ (inhibits 60% at 1 mM) [Aeromonas sp.]; Hg2+ (inhibits 37% at 1 mM) [Aeromonas sp.]; PMSF has no effect on enzyme activity [Aeromonas sp.]; SDS (inhibits 21% at 1 mM) [Aeromonas sp.]
Specific activity: 850 µmol/min/mg (purified enzyme) [Aeromonas sp.]
Localisation: extracellular (the enzyme is secreted) [Aeromonas sp.]
Subunits: monomer (1 * 70000, SDS-PAGE) [Aeromonas sp.]
Molecular weight: 70000 Da (gel filtration) [Aeromonas sp.]
pH optimum: 6.2 [Aeromonas sp.]
Temperature optimum: 55 °C [Aeromonas sp.]
Thermal stability: 20 °C (purified enzyme, pH 5.8, 2 h, 98% activity remaining) [Aeromonas sp.]; 30 °C (purified enzyme, pH 5.8, 2 h, 92% activity remaining) [Aeromonas sp.]; 40 °C (purified enzyme, pH 5.8, 2 h, 85% activity remaining) [Aeromonas sp.]; 50 °C (purified enzyme, pH 5.8, half-live is 30 min) [Aeromonas sp.]; 60 °C (purified enzyme, pH 5.8, half-live is 13 min) [Aeromonas sp.]
Purification: native enzyme 21.25fold [Aeromonas sp.]
Names used: AsChi [Aeromonas sp.]

Gupta, V.; Prasanna, R.; Natarajan, C.; Srivastava, A.K.; Sharma, J. Identification, characterization, and regulation of a novel antifungal chitosanase gene (cho) in Anabaena spp. (2010), Appl. Environ. Microbiol., 76, 2769-2777.
Organisms: Trichormus fertilissimus
Protein: C9D7S2 (RPAN1, gene cho)
Substrates and products: chitosan pentasaccharide + H2O -> chitosan disaccharide + chitosan trisaccharide (hydrolysis of the chitosan oligosaccharide (GlcN)5 to (GlcN)2 and (GlcN)3); catalytic residues Glu121 and Glu141 are important for the antifungal effect of the cho product
Expression: up-regulated (the enzyme's chitosanase and antifungal activities are induced significantly under of growth-limiting conditions of 8 of light and 16 h of darkness)
pH optimum: 7 (assay at)
Temperature optimum: 30 °C (assay at)
Cloning: gene cho, DNA and amino acid sequence determination and analysis, expression in Escherichia coli strain JM109
Names used: the enzyme belongs to the glycoside hydrolase 3, GH3-like family of Anabaena variabilis ATCC 29413

Isogawa, D.; Fukuda, T.; Kuroda, K.; Kusaoke, H.; Kimoto, H.; Suye, S.; Ueda, M. Demonstration of catalytic proton acceptor of chitosanase from Paenibacillus fukuinensis by comprehensive analysis of mutant library (2009), Appl. Microbiol. Biotechnol., 85, 95-104.
Organisms: Paenibacillus fukuinensis, Paenibacillus fukuinensis D2
Substrates and products: glycol chitosan + H2O -> ? [Paenibacillus fukuinensis, Paenibacillus fukuinensis D2]; the chitosanase from Paenibacillus fukuinensis exhibits both chitosanase and beta-1,4 glucanase activities. Glu302 is a proton acceptor for chitosanase activity, and Asn312 also participates in the hydrolysis of chitosan and cellulose [Paenibacillus fukuinensis, Paenibacillus fukuinensis D2]
Variants: E302A (site-directed mutagenesis, the mutant enzyme shows reduced beta-1,4 glucanase activity compared to the wild-type enzyme) [Paenibacillus fukuinensis]; E302C (site-directed mutagenesis, the mutant enzyme shows reduced beta-1,4 glucanase activity compared to the wild-type enzyme) [Paenibacillus fukuinensis]; E302D (site-directed mutagenesis, the mutant enzyme shows reduced beta-1,4 glucanase activity compared to the wild-type enzyme) [Paenibacillus fukuinensis]; E302F (site-directed mutagenesis, the mutant enzyme shows reduced beta-1,4 glucanase activity compared to the wild-type enzyme) [Paenibacillus fukuinensis]; E302G (site-directed mutagenesis, the mutant enzyme shows reduced beta-1,4 glucanase activity compared to the wild-type enzyme) [Paenibacillus fukuinensis]; E302H (site-directed mutagenesis, the mutant enzyme shows reduced beta-1,4 glucanase activity compared to the wild-type enzyme) [Paenibacillus fukuinensis]; E302I (site-directed mutagenesis, the mutant enzyme shows reduced beta-1,4 glucanase activity compared to the wild-type enzyme) [Paenibacillus fukuinensis]; E302K (site-directed mutagenesis, the mutant enzyme shows reduced beta-1,4 glucanase activity compared to the wild-type enzyme) [Paenibacillus fukuinensis]; E302K/N312A (site-directed mutagenesis, the mutant enzyme shows reduced beta-1,4 glucanase activity compared to the wild-type enzyme) [Paenibacillus fukuinensis]; E302K/N312D (site-directed mutagenesis, the mutant enzyme shows reduced beta-1,4 glucanase activity compared to the wild-type enzyme) [Paenibacillus fukuinensis]; E302K/N312K (site-directed mutagenesis, the mutant enzyme shows no beta-1,4 glucanase activity) [Paenibacillus fukuinensis]; E302K/N312R (site-directed mutagenesis, the mutant enzyme shows no beta-1,4 glucanase activity) [Paenibacillus fukuinensis]; E302L (site-directed mutagenesis, the mutant enzyme shows reduced beta-1,4 glucanase activity compared to the wild-type enzyme) [Paenibacillus fukuinensis]; E302M (site-directed mutagenesis, the mutant enzyme shows reduced beta-1,4 glucanase activity compared to the wild-type enzyme) [Paenibacillus fukuinensis]; E302N (site-directed mutagenesis, the mutant enzyme shows reduced beta-1,4 glucanase activity compared to the wild-type enzyme) [Paenibacillus fukuinensis]; E302P (site-directed mutagenesis, the mutant enzyme shows reduced beta-1,4 glucanase activity compared to the wild-type enzyme) [Paenibacillus fukuinensis]; E302Q (site-directed mutagenesis, the mutant enzyme shows reduced beta-1,4 glucanase activity compared to the wild-type enzyme) [Paenibacillus fukuinensis]; E302R (site-directed mutagenesis, the mutant enzyme shows reduced beta-1,4 glucanase activity compared to the wild-type enzyme) [Paenibacillus fukuinensis]; E302R/N312A (site-directed mutagenesis, the mutant enzyme shows no beta-1,4 glucanase activity) [Paenibacillus fukuinensis]; E302R/N312D (site-directed mutagenesis, the mutant enzyme shows reduced beta-1,4 glucanase activity compared to the wild-type enzyme) [Paenibacillus fukuinensis]; E302R/N312K (site-directed mutagenesis, the mutant enzyme shows no beta-1,4 glucanase activity) [Paenibacillus fukuinensis]; E302R/N312R (site-directed mutagenesis, the mutant enzyme shows no beta-1,4 glucanase activity) [Paenibacillus fukuinensis]; E302S (site-directed mutagenesis, the mutant enzyme shows reduced beta-1,4 glucanase activity compared to the wild-type enzyme) [Paenibacillus fukuinensis]; E302T (site-directed mutagenesis, the mutant enzyme shows reduced beta-1,4 glucanase activity compared to the wild-type enzyme) [Paenibacillus fukuinensis]; E302V (site-directed mutagenesis, the mutant enzyme shows reduced beta-1,4 glucanase activity compared to the wild-type enzyme) [Paenibacillus fukuinensis]; E302Y (site-directed mutagenesis, the mutant enzyme shows reduced beta-1,4 glucanase activity compared to the wild-type enzyme) [Paenibacillus fukuinensis]; establishing of a recombinant expression of the enzyme at the cell surface of Saccharomyces cerevisiae strain MT8-1 cells, using a yeast cell surface-displaying system, to facilitate enzyme purification [Paenibacillus fukuinensis]
Variants: N312A (site-directed mutagenesis, the mutant enzyme shows reduced beta-1,4 glucanase activity compared to the wild-type enzyme) [Paenibacillus fukuinensis]; N312D (site-directed mutagenesis, the mutant enzyme shows reduced beta-1,4 glucanase activity compared to the wild-type enzyme) [Paenibacillus fukuinensis]; N312K (site-directed mutagenesis, the mutant enzyme shows reduced beta-1,4 glucanase activity compared to the wild-type enzyme) [Paenibacillus fukuinensis]; N312R (site-directed mutagenesis, the mutant enzyme shows reduced beta-1,4 glucanase activity compared to the wild-type enzyme) [Paenibacillus fukuinensis]
Temperature optimum: 30 °C (assay at) [Paenibacillus fukuinensis]
Cloning: subcloning and library construction in Escherichia coli strain DH5alpha, expression of the enzyme in Saccharomyces cerevisiae cells displayed at the cell surface, expression of wild-type and mutant enzymes in Saccharomyces cerevisiae [Paenibacillus fukuinensis]